Methylglyoxal degradation in Haemophilus ducreyi (strain 35000HP / ATCC 700724)

Class: Secondary metabolite metabolism

Sub-pathway: (R)-lactate from methylglyoxal
Step 2 of 2: Hydroxyacylglutathione hydrolase, gene gloB (HD_1197), UniProt Q7VM19, EC 3.1.2.6
  an S-(2-hydroxyacyl)glutathione + H2O = a 2-hydroxy carboxylate + glutathione + H(+) [RHEA:21864]
  Cofactors: Zn(2+)
  Function: Thiolesterase that catalyzes the hydrolysis of S-D-lactoyl-glutathione to form glutathione and D-lactic acid.
  Evidence for the pathway: by sequence model
